NRXN3
Type: protein
Organism: Homo sapiens
Identifier: Q9HDB5
Protein name: Neurexin-3-beta

Curated causal relations that act on it:
DGC (complex: DTNB, DMD, LAMA2, NOS1, CAV3, SGCG, SNTA1, SNTB2, SNTB1, DAG1, SGCB, SGCA, SGCD, SNTG1, SNTG2, DTNA) up-regulates the activity of NRXN3 by binding.
  Evidence (PMID 11470830; Homo sapiens, brain): In brain, dystroglycan and dystrophin are expressed on neurons and astrocytes, and some muscular dystrophies cause cognitive dysfunction. Our data indicate that dystroglycan is a physiological ligand for neurexins and that neurexins' tightly regulated interaction could mediate cell adhesion between brain cells. these results suggest that α- and β-neurexins represent ligands for dystroglycan via interactions of their LNS domains, analogous to interaction of the LNS-domain in laminin, agrin, and perlecan with dystroglycan.

NLGN1 (Neuroligin-1) up-regulates the activity of NRXN3 by binding.
  Evidence (PMID 18923512; Homo sapiens, neuron; brain): Pre- and postsynaptic plasma membranes are always precisely aligned, and are separated by a synaptic cleft of ~20 nm. The cleft contains an undefined proteinaceous material in the middle, and is presumably bridged by synaptic cell-adhesion molecules such as Nrxns and Nlgns that align the pre- and postsynaptic elements and mediate trans-synaptic signaling. Nlgns bind to both alpha- and beta-Nrxns with nanomolar affinities; binding involves the sixth LNS-domain of alpha-Nrxns which corresponds to the only LNS-domain of beta-Nrxns52. The binding affinities differ characteristically between various pairs of Nlgns and Nrxns, and are controlled by alternative splicing of both Nrxns and Nlgns (Figure 1c)

NLGN2 (Neuroligin-2) up-regulates the activity of NRXN3 by binding.
  Evidence (PMID 18923512; Homo sapiens, neuron; brain): Pre- and postsynaptic plasma membranes are always precisely aligned, and are separated by a synaptic cleft of ~20 nm. The cleft contains an undefined proteinaceous material in the middle, and is presumably bridged by synaptic cell-adhesion molecules such as Nrxns and Nlgns that align the pre- and postsynaptic elements and mediate trans-synaptic signaling. Nlgns bind to both alpha- and beta-Nrxns with nanomolar affinities; binding involves the sixth LNS-domain of alpha-Nrxns which corresponds to the only LNS-domain of beta-Nrxns52. The binding affinities differ characteristically between various pairs of Nlgns and Nrxns, and are controlled by alternative splicing of both Nrxns and Nlgns (Figure 1c)

NLGN3 (Neuroligin-3) up-regulates the activity of NRXN3 by binding.
  Evidence (PMID 18923512; Homo sapiens, neuron; brain): Pre- and postsynaptic plasma membranes are always precisely aligned, and are separated by a synaptic cleft of ~20 nm. The cleft contains an undefined proteinaceous material in the middle, and is presumably bridged by synaptic cell-adhesion molecules such as Nrxns and Nlgns that align the pre- and postsynaptic elements and mediate trans-synaptic signaling. Nlgns bind to both alpha- and beta-Nrxns with nanomolar affinities; binding involves the sixth LNS-domain of alpha-Nrxns which corresponds to the only LNS-domain of beta-Nrxns52. The binding affinities differ characteristically between various pairs of Nlgns and Nrxns, and are controlled by alternative splicing of both Nrxns and Nlgns (Figure 1c)

NLGN4X (Neuroligin-4, X-linked) up-regulates the activity of NRXN3 by binding.
  Evidence (PMID 18923512; Homo sapiens, neuron; brain): Pre- and postsynaptic plasma membranes are always precisely aligned, and are separated by a synaptic cleft of ~20 nm. The cleft contains an undefined proteinaceous material in the middle, and is presumably bridged by synaptic cell-adhesion molecules such as Nrxns and Nlgns that align the pre- and postsynaptic elements and mediate trans-synaptic signaling. Nlgns bind to both alpha- and beta-Nrxns with nanomolar affinities; binding involves the sixth LNS-domain of alpha-Nrxns which corresponds to the only LNS-domain of beta-Nrxns52. The binding affinities differ characteristically between various pairs of Nlgns and Nrxns, and are controlled by alternative splicing of both Nrxns and Nlgns (Figure 1c)

NLGN4Y (Neuroligin-4, Y-linked) up-regulates the activity of NRXN3 by binding.
  Evidence (PMID 18923512; Homo sapiens, neuron; brain): Pre- and postsynaptic plasma membranes are always precisely aligned, and are separated by a synaptic cleft of ~20 nm. The cleft contains an undefined proteinaceous material in the middle, and is presumably bridged by synaptic cell-adhesion molecules such as Nrxns and Nlgns that align the pre- and postsynaptic elements and mediate trans-synaptic signaling. Nlgns bind to both alpha- and beta-Nrxns with nanomolar affinities; binding involves the sixth LNS-domain of alpha-Nrxns which corresponds to the only LNS-domain of beta-Nrxns52. The binding affinities differ characteristically between various pairs of Nlgns and Nrxns, and are controlled by alternative splicing of both Nrxns and Nlgns (Figure 1c)